Curated chemical-gene interactions, Comparative Toxicogenomics Database
Organism: Ovis aries

Effects on cell and tissue processes:
- Ephedrine inhibits the reaction [[the compound co-treated with Ritodrine] results in decreased regulation of blood pressure], in Cardiovascular System (PMID 8017645)
- Phenylephrine inhibits the reaction [[the compound co-treated with Ritodrine] results in decreased regulation of blood pressure], in Cardiovascular System (PMID 8017645)
- [Ritodrine co-treated with the compound] results in decreased regulation of blood pressure, in Cardiovascular System (PMID 8017645)
- [Ritodrine co-treated with the compound] results in decreased regulation of heart rate, in Heart (PMID 8017645)

Compound: Lidocaine (MeSH D008012)
